# RIGI
Organism: Homo sapiens
Identifier: O95786
Protein name: Antiviral innate immune response receptor RIG-I

Regulation collected from pathway and interaction resources:
- MAVS (Mitochondrial antiviral-signaling protein) inhibits RIGI [BioGRID, DIP, HINT, HPRD, InnateDB, IntAct, Macrophage, SPIKE; PMID 16177806, 20554965, 29263274, 33976430, 34544279, 37870297, 16585524, 17190814, 17709747, 18200010, 19164550, 20080758, 21844353, 26494172, 16127453, 16153868, 17020950, 18207245, 18948594, 18977754, 19036819, 19193793, 19881509, 20007272, 20406818, 21102435, 21419663, 21903422, 22301138, 22844514, 24478431, 25018021, 33372174, 35075101, 21200404, 23499489, 23843640, 16125763, 16301520, 16713980, 16785313, 17145710]
- TRIM25 (E3 ubiquitin/ISG15 ligase TRIM25) activates RIGI [BioGRID, HINT, InnateDB, IntAct, KEGG, KEGG-MEDICUS, Macrophage, SIGNOR, SPIKE, Wang; PMID 27122586, 30902577, 32295922, 32513696, 33770145, 34452305, 34529741, 36146771, 36975005, 37628607, 17392790, 18948594, 19675569, 20406818, 20818395, 23264040, 24478431, 25172487, 31600868, 34471099, 35075101, 23950712, 24493797, 18353649]
- RNF135 (E3 ubiquitin-protein ligase RNF135) activates RIGI [BioGRID, HINT, InnateDB, Lit-BM-17, SIGNOR, SPIKE; PMID 35089988, 19017631, 19484123, 31006531, 33373584, 33536170, 37951994, 23950712]
- PRKCA (Protein kinase C alpha type) acts on RIGI [PhosphoSite, iPTMnet; PMID 20071582, 22114345, 23063562, 23264040, 23499489, 26471729, 28250012]
- DAPK1 (Death-associated protein kinase 1) inhibits RIGI [PhosphoSite, REACH, SIGNOR, Sparser; PMID 20406818, 21068236, 28132841, 30985869, 33462384]
- IKBKE (Inhibitor of nuclear factor kappa-B kinase subunit epsilon) acts on RIGI [InnateDB, Macrophage, PhosphoSite, iPTMnet; PMID 16281057, 23950712, 12702806, 16127453, 16177806]
- DHX58 (ATP-dependent RNA helicase DHX58) inhibits RIGI [HINT, InnateDB, KEGG, Macrophage, Wang; PMID 17020950, 17190814, 16116171, 16210631]
- CSNK2A1 (Casein kinase II subunit alpha) inhibits RIGI [PhosphoSite, SIGNOR, iPTMnet; PMID 26354181, 21068236]
- CYLD (Ubiquitin carboxyl-terminal hydrolase CYLD) inhibits RIGI [HINT, HPRD, InnateDB, KEGG, SPIKE, Wang; PMID 18467330, 18636086]
- G3BP1 (Ras GTPase-activating protein-binding protein 1) inhibits RIGI [InnateDB, SIGNOR; PMID 22912779, 30804210]
- RNF125 (E3 ubiquitin-protein ligase RNF125) inhibits RIGI [HINT, InnateDB, KEGG, KEGG-MEDICUS, Macrophage, SIGNOR, Wang; PMID 17460044, 26471729]
- CSNK2A2 (Casein kinase II subunit alpha') inhibits RIGI [SIGNOR; PMID 21068236]
- IFIH1 (Interferon-induced helicase C domain-containing protein 1) inhibits RIGI [Macrophage; PMID 17020950]
- MARCHF5 (E3 ubiquitin-protein ligase MARCHF5) activates RIGI [SPIKE; PMID 19484123]
- PPP1CA (Serine/threonine-protein phosphatase PP1-alpha catalytic subunit) activates RIGI [SIGNOR; PMID 23499489]
- PPP1CC (Serine/threonine-protein phosphatase PP1-gamma catalytic subunit) activates RIGI [SIGNOR; PMID 23499489]
- PRKCB (Protein kinase C beta type) acts on RIGI [REACH, iPTMnet; PMID 25023063]
- RBCK1+RNF31 complex inhibits RIGI [SIGNOR; PMID 21292167]
- TRIM58 (E3 ubiquitin-protein ligase TRIM58) activates RIGI [SIGNOR; PMID 23499489]
- VCP (Transitional endoplasmic reticulum ATPase) inhibits RIGI [SIGNOR; PMID 26471729]
- Signalling regulators without a cited paper, each activates RIGI: IFNG [Wang]
- Signalling regulators without a cited paper, each inhibits RIGI: SLC25A32 [KEGG]
- IRF1 (Interferon regulatory factor 1) induces transcription of RIGI [ARACNe-GTEx, ExTRI, TRRUST, DoRothEA confidence A; PMID 17516545, 21811588, 22391244]
- AR (Androgen receptor) regulates transcription of RIGI [HTRIdb; PMID 20610535]
- TRIM25 (E3 ubiquitin/ISG15 ligase TRIM25) induces transcription of RIGI [TRRUST; PMID 21292167]
- hsa-miR-10b-5p targets the mRNA of RIGI [miRTarBase; PMID 25312779]
- hsa-miR-149 targets the mRNA of RIGI [miRTarBase; PMID 32232013]
- hsa-miR-221 targets the mRNA of RIGI [miRTarBase; PMID 32209695]
- hsa-miR-579-3p targets the mRNA of RIGI [miRTarBase; PMID 32209695]
- Dephosphorylation at Ser8 by PPP1CC [SIGNOR; PMID 23499489]; PPP1CA [SIGNOR; PMID 23499489]
- Phosphorylation at Ser8 by DAPK1 [PhosphoSite, REACH, SIGNOR; PMID 30985869]; PPP1CC [SIGNOR; PMID 23499489]; PPP1CA [SIGNOR; PMID 23499489]; PRKCA [PhosphoSite]
- Phosphorylation at Thr170 by PRKCA [PhosphoSite]
- Ubiquitination at Lys172 by TRIM25 [SIGNOR; PMID 24493797]; TRIM58 [SIGNOR; PMID 23499489]
- Ubiquitination at Lys181 by VCP [SIGNOR; PMID 26471729]
- Phosphorylation at Ser654 by DAPK1 [PhosphoSite]
- Phosphorylation at Thr667 by DAPK1 [PhosphoSite, REACH, SIGNOR, Sparser; PMID 33462384, 28132841]
- Phosphorylation at Thr671 by DAPK1 [PhosphoSite]
- Phosphorylation at Thr674 by DAPK1 [PhosphoSite]
- Phosphorylation at Ser764 by DAPK1 [PhosphoSite]
- Phosphorylation at Thr770 by CSNK2A1 [PhosphoSite, SIGNOR; PMID 21068236]; CSNK2A2 [SIGNOR; PMID 21068236]; DAPK1 [PhosphoSite]
- Phosphorylation at Ser854 by CSNK2A1 [PhosphoSite, SIGNOR; PMID 21068236]
- Phosphorylation at Ser855 by CSNK2A1 [PhosphoSite, SIGNOR; PMID 21068236]; IKBKE [PhosphoSite]
- Ubiquitination at Lys907 by RNF135 [SIGNOR; PMID 19017631]
- Ubiquitination at Lys909 by RNF135 [SIGNOR; PMID 19017631]
- Binding partners, no direction known: ATG12 [DIP, InnateDB, Wang; PMID 17709747]; ATG5 [DIP, InnateDB, Wang; PMID 17709747]; ISG15 [InnateDB, KEGG, Wang; PMID 16009940, 24448099]; PRKRA [HINT, IntAct; PMID 23870315, 28591694]; RIGI [DIP, HINT, InnateDB, IntAct; PMID 17190814, 20581823, 24590070, 18243112, 18948594, 21102435, 23264040, 25018021, 25084375, 26733676, 29563291, 31852354, 33373584, 34487794, 34544279, 37951994, 25259935]; RPS27A [DIP, DOMINO; PMID 17460044, 24590070, 18636086]; STING1 [HINT, InnateDB; PMID 18724357, 18818105, 22312431]; UBA52 [DIP, DOMINO, HINT; PMID 17460044, 24590070, 18636086, 25018021]; UBB [DIP, DOMINO; PMID 17460044, 24590070, 18636086]; UBC [BioGRID, DIP, DOMINO, HINT, SPIKE; PMID 20403326, 17460044, 24590070, 18636086, 19675569, 23264040, 36654136]

Intercellular roles and location: intracellular, receptor, tight junction
SIGNOR pathways: COVID-19 Causal Network; Innate Immune Response; SARS-CoV INNATE RESPONSE TO dsRNA; SARS-CoV STRESS GRANULES